# Amorpha-4,11-diene
KEGG compound C16028

## Properties
Formula: C15H24
Exact mass: 204.1878
Mol weight: 204.35

## Reactions
trans,trans-Farnesyl diphosphate <=> Amorpha-4,11-diene + Diphosphate (R07630, EC 4.2.3.24)
Amorpha-4,11-diene + Oxygen + [Reduced NADPH---hemoprotein reductase] <=> Artemisinic alcohol + [Oxidized NADPH---hemoprotein reductase] + H2O (R10023, EC 1.14.14.114, 1.14.13.158)
Amorpha-4,11-diene + 3 Oxygen + 3 [Reduced NADPH---hemoprotein reductase] <=> Artemisinate + 3 [Oxidized NADPH---hemoprotein reductase] + 4 H2O (R10026, EC 1.14.14.114, 1.14.13.158)

## Pathways
Sesquiterpenoid and triterpenoid biosynthesis (map00909)
Biosynthesis of secondary metabolites (map01110)

## Classification
Lipids > PR  Prenol lipids > PR01 Isoprenoids > PR0103 C15 isoprenoids (sesquiterpenes) > PR010333 Cadinane sesquiterpenoids
Phytochemical compounds > Terpenoids > Sesquiterpenoids (C15) > Bisabolanes

## Cross-references
PubChem: 47205338
ChEBI: 52026
LIPIDMAPS: LMPR0103330005
KNApSAcK: C00017520 C00034408
PDB-CCD: SJA[PDBj]
NIKKAJI: J1.220.953C
